SMAD2 (SMAD family member 2)
Homo sapiens, PhosphoSitePlus regulatory sites

Protein type: DNA-binding; Transcription factor
UniProt: Q15796

Modified sites with a known effect (17):
- T8 phosphorylation: MSSILPFtPPVVKRL | function: activity, induced; protein stabilization; molecular association, regulation | process: transcription, induced | protein binding: SMAD4 (induced) | PMID 12193595
- K19 acetylation: VKRLLGWkKSAGGSG | function: molecular association, regulation; intracellular localization; protein conformation | process: cell cycle regulation; cell growth, inhibited; transcription, induced; signaling pathway regulation | other binding: DNA (induced) | PMID 17074756; 17478422; 29187201
- K20 acetylation: KRLLGWKkSAGGSGG | function: intracellular localization | process: cell cycle regulation; cell growth, inhibited; transcription, induced; signaling pathway regulation | PMID 17478422; 29187201
- K39 acetylation: EQNGQEEkWCEKAVK | function: intracellular localization | process: cell cycle regulation; cell growth, inhibited; transcription, induced; signaling pathway regulation | PMID 17478422; 29187201
- K54 acetylation: SLVKKLKkTGRLDEL | domain MH1 | function: intracellular localization; phosphorylation | process: transcription, induced | PMID 32535965
- S110 phosphorylation: SFSEQTRsLDGRLQV | domain MH1 | function: molecular association, regulation; intracellular localization | protein binding: SMAD3 (induced) | PMID 11027280
- T220 phosphorylation: QSNYIPEtPPPGYIS | function: activity, induced; protein stabilization; molecular association, regulation; intracellular localization | process: carcinogenesis, induced; cell differentiation, induced; transcription, induced; signaling pathway regulation | protein binding: SETD2 (induced); SMAD4 (induced) | other binding: RNA (induced) | note: TGFB1 signaling | PMID 10197981; 12193595; 27153775; 31995604; 33051597
- S240 phosphorylation: SDQQLNQsMDTGSPA | function: molecular association, regulation; intracellular localization | protein binding: SMAD3 (induced) | note: S240-p translocates to the nucleus. | PMID 11027280; 11879191
- S245 phosphorylation: NQSMDTGsPAELSPT | function: activity, induced; protein stabilization; molecular association, regulation; intracellular localization; protein conformation | process: cell differentiation, induced; cell motility, altered; transcription, induced | protein binding: SETD2 (induced); SMAD4 (induced) | other binding: RNA (induced) | PMID 10197981; 12193595; 19115199; 27153775; 31995604; 34504019
- S250 phosphorylation: TGSPAELsPTTLSPV | function: activity, induced; protein degradation; protein stabilization; molecular association, regulation; intracellular localization; protein conformation; phosphorylation | process: cell growth, induced; cell differentiation, induced; cell motility, altered; cell motility, inhibited; transcription, induced; transcription, inhibited; signaling pathway regulation | protein binding: SETD2 (induced); SMAD4 (induced) | other binding: RNA (induced) | note: inhibits C-terminal phosphorylation and hence TGF-B signaling | PMID 10197981; 12193595; 19115199; 27153775; 31995604; 33676893; 34504019
- S255 phosphorylation: ELSPTTLsPVNHSLD | function: activity, induced; protein stabilization; molecular association, regulation; intracellular localization; protein conformation | process: cell differentiation, induced; cell motility, altered; transcription, induced | protein binding: SETD2 (induced); SMAD4 (induced) | other binding: RNA (induced) | PMID 10197981; 12193595; 19115199; 27153775; 31995604; 34504019
- S260 phosphorylation: TLSPVNHsLDLQPVT | function: molecular association, regulation; intracellular localization | protein binding: SMAD3 (induced) | PMID 11027280
- S417 phosphorylation: RMCTIRMsFVKGWGA | domain MH2 | function: molecular association, regulation | process: transcription, inhibited; signaling pathway regulation | protein binding: SMAD4 (disrupted); TGFBR1 (disrupted) | note: TGFB signaling | PMID 22393057
- K451 acetylation: GPLQWLDkVLTQMGS | function: protein stabilization; intracellular localization | PMID 37777567
- S464 phosphorylation: GSPSVRCsSMS____ | function: activity, induced; intracellular localization | process: transcription, induced; transcription, altered | protein binding: SMAD4 (induced) | PMID 11043574; 8980228
- S465 phosphorylation: SPSVRCSsMS_____ | function: activity, induced; molecular association, regulation; intracellular localization | process: carcinogenesis, induced; cell differentiation, induced; transcription, induced; transcription, altered | protein binding: TGFBR1 (disrupted); SMAD4 (induced) | note: S464 not likely phosphorylated but is required for efficient phosphorylation of COOH terminus. | PMID 11043574; 21996745; 31995604; 33963314; 35075279; 36461015; 8980228; 9346908; 9346966
- S467 phosphorylation: SVRCSSMs_______ | function: activity, induced; molecular association, regulation; intracellular localization | process: carcinogenesis, induced; cell differentiation, induced; transcription, induced; transcription, altered | protein binding: TGFBR1 (disrupted); SMAD4 (induced) | note: S464 not likely phosphorylated but is required for efficient phosphorylation of COOH terminus. | PMID 11043574; 21996745; 31995604; 33963314; 35075279; 36461015; 8980228; 9346908; 9346966
